A compound

[Properties]
* Formula: C18H23NO4
* Exact mass: 317.1627
* Mol weight: 317.3795

The compound described above: 4-Nitroestra-1,3,5(10)-triene-3,17beta-diol
KEGG compound C14988
Also called: 4-Nitroestradiol

[Cross-references]
* PubChem: 17395986
* ChEBI: 79512
* NIKKAJI: J787.050G
